Paper: PMC7144005
Pathway figure: Genome-Scale Metabolic Model Reconstruction and in Silico Investigations of Methane Metabolism in Methylosinus trichosporium OB3b
